Nanatinostat (USAN)
KEGG drug D11442

## Properties
- Formula: C20H19FN6O2
- Exact mass: 394.1554
- Mol weight: 394.40

## Efficacy
- Anti-inflammatory, Antinepolastic, Histone deacetylase inhibitor

## Targets
- HDAC1
- HDAC2
- HDAC3
- HDAC8

## Pathways of the targets
- Cell cycle (hsa04110)
- Notch signaling pathway (hsa04330)
- Pathways in cancer (hsa05200)

## Classification
- Target-based classification of drugs > Enzymes > Hydrolases (EC3) > Histone deacetylase > HDAC1
- Target-based classification of drugs > Enzymes > Hydrolases (EC3) > Histone deacetylase > HDAC2
- Target-based classification of drugs > Enzymes > Hydrolases (EC3) > Histone deacetylase > HDAC3
- Target-based classification of drugs > Enzymes > Hydrolases (EC3) > Histone deacetylase > HDAC8

## Comment
- Treatment of cancer and inflammatory diseases

## Cross-references
- CAS: 1256448-47-1
- PubChem: 384585419
